Pathway: L-histidine degradation into L-glutamate
Organism: Shewanella woodyi (strain ATCC 51908 / MS32)

Class: Amino-acid degradation

Sub-pathway: N-formimidoyl-L-glutamate from L-histidine
Step 1 of 3: Histidine ammonia-lyase, gene hutH (Swoo_4837), UniProt B1KP55, EC 4.3.1.3
  L-histidine = trans-urocanate + NH4(+) [RHEA:21232]
  Location: Cytoplasm
  Evidence for the pathway: by sequence model
Step 2 of 3: Urocanate hydratase, gene hutU (Swoo_4838), UniProt B1KP56, EC 4.2.1.49
  4-imidazolone-5-propanoate = trans-urocanate + H2O [RHEA:13101]
  Cofactors: NAD(+)
  Location: Cytoplasm
  Function: Catalyzes the conversion of urocanate to 4-imidazolone-5-propionate.
  Evidence for the pathway: by sequence model
Step 3 of 3: Imidazolonepropionase, gene hutI (Swoo_4840), UniProt B1KP58, EC 3.5.2.7
  4-imidazolone-5-propanoate + H2O = N-formimidoyl-L-glutamate [RHEA:23660]
  Cofactors: Zn(2+), Fe(3+)
  Location: Cytoplasm
  Function: Catalyzes the hydrolytic cleavage of the carbon-nitrogen bond in imidazolone-5-propanoate to yield N-formimidoyl-L-glutamate. It is the third step in the universal histidine degradation pathway.
  Evidence for the pathway: by sequence model
